EC 1.3.1.109: butanoyl-CoA dehydrogenase complex (NAD(+), ferredoxin)

Reaction catalysed:
- butanoyl-CoA + 2 reduced [2Fe-2S]-[ferredoxin] + 2 NAD(+) = (2E)-butenoyl-CoA + 2 oxidized [2Fe-2S]-[ferredoxin] + 2 NADH
Other names: bifurcating butanoyl-CoA dehydrogenase; butanoyl-CoA dehydrogenase/Etf complex
Comments:
- The enzyme is a complex of a flavin-containing dehydrogenase component (Bcd) and an electron-transfer flavoprotein dimer (EtfAB).
- The enzyme complex, isolated from the bacteria Acidaminococcus fermentans and butanoate-producing Clostridia species, couples the exergonic reduction of (E)-but-2-enoyl-CoA to butanoyl-CoA by NADH to the endergonic reduction of ferredoxin by NADH, using electron bifurcation to overcome the steep energy barrier in ferredoxin reduction.
Class: Oxidoreductases (EC 1.-.-.-) > Acting on the CH-CH group of donors (EC 1.3.-.-) > With NAD(+) or NADP(+) as acceptor (EC 1.3.1.-)
Rhea reactions: butanoyl-CoA + 2 reduced [2Fe-2S]-[ferredoxin] + 2 NAD(+) = (2E)-butenoyl-CoA + 2 oxidized [2Fe-2S]-[ferredoxin] + 2 NADH (RHEA:46960)
